Protein complexes predicted from mass spectrometry experiments, hu.MAP 3.0, confidence level 1 of 6 (1 is the highest)
Organism: Homo sapiens

Complex 00280.1: DHX32, NUDCD1
Complex 00281.1: GPSM2, INSC
Complex 00282.1: ANKLE2, ZGRF1
Complex 00283.1: IKBKB, CHUK, MAP3K14, IKBKG
Complex 00284.1: FOXD3, SLC45A1
Complex 00285.1: HYCC2, CIMIP5
Complex 00286.1: AKAP10, OVGP1
Complex 00287.1: HERC4, C1orf94
Complex 00288.1: TAF4, TAF1, TAF6, TAF10, TAF5, TAF13, TAF11, TAF7, TAF12, TAF9, TAF7L, TAF3, TAF2, TAF8, TAF4B, SPATA25, TAF9B
Complex 00289.1: TRAT1, SPMIP9
Complex 00290.1: SLC30A6, SLC30A5, UBIAD1
Complex 00291.1: CEP162, KCTD8
Complex 00292.1: CIRBP, LSM14A, PRMT1, PRMT8
Complex 00293.1: FSTL1, GPM6B, ADGRG5, XKR8
Complex 00294.1: ARFIP2, ARFIP1, GIMAP2
Complex 00295.1: TPTE2, CEP44
Complex 00296.1: MSMB, RNASE4
Complex 00297.1: DYNC2I1, DYNC2I2
Complex 00298.1: TMEM65, TM4SF18
Complex 00299.1: ZC3H18, SRRT
Complex 00300.1: BECN1, ATG14, PIK3C3, RUBCN, NRBF2, PIK3R4, RUBCNL, UVRAG
Complex 00301.1: TMEM135, SMPD3
Complex 00302.1: EXTL3, EXT1
Complex 00303.1: NID1, LOX, ADAM17, TAFAZZIN, FREM2, MOXD1, TXNDC16
Complex 00304.1: CPA2, GAS6
Complex 00305.1: SPIN4, YRDC, SPIN2B, SPINDOC, XPNPEP1, SPIN1
Complex 00306.1: FNDC3B, TENT5A, FNDC3A
Complex 00307.1: CSN2, MATCAP2, SPON1
Complex 00308.1: ATP6V1F, KIAA2013
Complex 00309.1: AQR, CDC40, BUD31, SNW1, CWF19L1, KIAA1143, ESS2, ZNF830, USB1, PPIE, PPIL1
Complex 00310.1: UBE2D3, UBE2D2, RNF25
Complex 00311.1: PROM1, ARFGEF3, SIGLECL1, APH1A, ENPP5
Complex 00312.1: GALE, DACT3
Complex 00313.1: FDPS, FIGNL1
Complex 00314.1: CCN2, EP300
Complex 00315.1: INSL3, FAM163A
Complex 00316.1: FILIP1, STRIP2
Complex 00317.1: FCER1A, KDM8, CSTL1
Complex 00318.1: ZBTB5, HERC2, PRIMPOL, MAP7D2, SPZ1, ZNF286A
Complex 00319.1: FOCAD, NOB1
